Drosophila Activin signaling promotes muscle growth through InR/TORC1-dependent and -independent processes
Drosophila Activin signaling promotes muscle growth through InR/TORC1-dependent and -independent processes. Myung-Jun Kim, et al. Development. 2021 Jan 1;148(1):dev190868. PMC7823159, F7

Control of InR/TOR signaling network and muscle growth by Activin signaling pathway. Activin signaling positively regulates InR/TOR signaling by promoting the transcription of Pdk1 and Akt1. Activation of InR increases PI3K-dependent PIP3 generation, leading to increased activity of PDK1. PDK1 then phosphorylates AKT1 at Thr342 and S6K at Thr238. The PI3K-generated PIP3 is also necessary for activation of the TORC2 complex, which phosphorylates Ser505 of AKT1. When phosphorylated at Thr342 and Ser505 sites, AKT1 initiates a cascade of inhibition leading to activation of TOCR1 complex that phosphorylates S6K at Thr398. The sequential phosphorylations at Thr398 and Thr238 sites fully activate S6K. Mammalian homologous sites of phosphorylation are presented in parentheses. The activated S6K then promotes the production of certain sarcomeric proteins as well as inhibits signal transduction from InR to PI3K. InR/TORC1 signaling increases the steady-state level of Mhc, which can be preferentially added to the lateral side of existing sarcomeres when Activin signaling is low or absent. However, when activin signaling is high in the muscle this promotes epidermal growth, which enables lengthwise addition of sarcomeres, perhaps as a consequence of reduced muscle tension and/or the expression of putative factor(s) whose function is to shift the mode of Mhc addition toward formation of new sarcomeres and vertical expansion of existing sarcomeres.

Candidate Drosophila melanogaster genes, from OCR of the figure and alias matching: Med, act, InR, S6k, raptor, rictor, Rheb, Pdk1, Tsc1
Candidate Homo sapiens genes, from OCR of the figure and alias matching: SMAD2, RICTOR, RHEB, PDK1, TSC1, TSC2, AKT1
